Type: synthetic organic

Targets:
- 5-HT1A receptor [HTR1A] (antagonist, selective; pKi 7.9-9.2; human; PMID 9760039, 9550290)
- D4 receptor [DRD4] (agonist, full agonist; pKi 7.8; human; PMID 21520940)

Ligand: WAY-100635